A compound

Properties:
- Formula: C19H20O5
- Exact mass: 328.1311
- Mol weight: 328.36

Classification:
- Phytochemical compounds > Phenylpropanoids > Coumarins > Furanocoumarins

The compound described above: Libanorin
KEGG compound C09272

Cross-references:
- CAS: 27303-26-0
- PubChem: 11463
- KNApSAcK: C00002480
- NIKKAJI: J2.769.132C
